Pathway figure: A model VP1 inhibition of TPL2-mediated IRF3/IFNB signaling
Paper: Foot-and-Mouth Disease Virus Capsid Protein VP1 Antagonizes TPL2-Mediated Activation of the IRF3/IFN-β Signaling Pathway to Facilitate the Virus Replication. Junhong Hao, et al. Front Immunol. 2020;11:580334. PMC7821752, F9
Text mining of the figure suggests these Homo sapiens genes: MAVS, IFIH1, TBK1, CHUK, IKBKB, IRF3, IFNB1

Caption: Schematic representation of a model VP1 inhibition of TPL2-mediated IRF3/IFN-β signaling. FMDV VP1 interacts with TPL2 and impairs its phosphorylation at Thr290. IFMDV capsid protein VP1 interacted with host TPL2 and inhibited TPL2-mediated IRF3/IFN-β signal pathway to immune escape and facilitate virus replication.
